Pathway: terpenoid biosynthesis
Organism: Nicotiana langsdorffii (Langsdorff's tobacco)

Class: Secondary metabolite biosynthesis

Member: Terpineol synthase, chloroplastic, gene TER, UniProt H2ELN1, EC 4.2.3.111, 4.2.3.108, 4.2.3.-, 4.2.3.15
  (2E)-geranyl diphosphate + H2O => (S)-alpha-terpineol + diphosphate [RHEA:32551] PMID:21527560
  (2E)-geranyl diphosphate => sabinene + diphosphate [RHEA:68636] PMID:21527560
  (2E)-geranyl diphosphate => beta-myrcene + diphosphate [RHEA:16965] PMID:21527560
  (2E)-geranyl diphosphate => limonene + diphosphate [RHEA:68640] PMID:21527560
  (2E)-geranyl diphosphate + H2O => 1,8-cineole + diphosphate [RHEA:32543] PMID:21527560
  (2E)-geranyl diphosphate => alpha-pinene + diphosphate [RHEA:25662] PMID:21527560
  Cofactors: Mg(2+), Mn(2+)
  Location: Plastid, chloroplast
  Evidence for the pathway: experimental (PMID:21527560)
